MNXR161802: Phospholipid: diacylglycerol acyltransferase (18:1(9Z)/20:5(5Z,8Z,11Z,14Z,17Z)/20:5(5Z,8Z,11Z,14Z,17Z))

Reaction: 1,2-Diacyl-sn-glycerol(18:1(9Z)/20:5(5Z,8Z,11Z,14Z,17Z)) + Phosphatidylethanolamine(18:2(9Z,12Z)/20:5(5Z,8Z,11Z,14Z,17Z)) = 1-18:2(9Z,12Z)-2-lysophosphatidylethanolamine + Triacylglycerol (18:1(9Z)/20:5(5Z,8Z,11Z,14Z,17Z)/20:5(5Z,8Z,11Z,14Z,17Z))
Not balanced or not checked.

The same reaction in each source database:
- BiGG PLDAGAT_OLE_EPA_EPA_PE_16_c (Phospholipid: diacylglycerol acyltransferase (18:1(9Z)/20:5(5Z,8Z,11Z,14Z,17Z)/20:5(5Z,8Z,11Z,14Z,17Z))): 1-18:2(9Z,12Z)-2-lysophosphatidylethanolamine + Triacylglycerol (18:1(9Z)/20:5(5Z,8Z,11Z,14Z,17Z)/20:5(5Z,8Z,11Z,14Z,17Z)) = 1,2-Diacyl-sn-glycerol(18:1(9Z)/20:5(5Z,8Z,11Z,14Z,17Z)) + Phosphatidylethanolamine(18:2(9Z,12Z)/20:5(5Z,8Z,11Z,14Z,17Z))
